Possible Homo sapiens genes, matched automatically to the figure's text: WDTC1, ATP8A2, BRCA2, FANCD2, PSEN1

Caption: OXPHOS Inhibitors. Figure 4 illustrates the electron transport chain, which involves the transfer of electrons through a series of oxidoreduction reactions occurring in the inner mitochondrial membrane. This metabolic pathway, known as OXPHOS, generates a proton gradient as electrons flow through complex I (I), complex II (II), Coenzyme Q10 (CoQ), complex III (III), cytochrome c (Cyt C), and complex IV (IV), with O2 serving as the terminal electron acceptor. The electron transport chain is coupled with ATP synthase, which phosphorylates ADP to ATP by utilizing the proton gradient. Currently studied OXPHOS inhibitors targeting each complex are highlighted in red boxes. Figure created with BioRender.com
Paper: Understanding and Targeting Metabolic Vulnerabilities in Acute Myeloid Leukemia: An Updated Comprehensive Review. Sridevi Addanki, et al. Cancers (Basel). 2025 Apr;17(8). PMC12025543, F4
Pathway figure: OXPHOS Inhibitors
